Pentose and glucuronate interconversion: steps and enzymes across species

Class: Carbohydrate metabolism. Curated in 164 organisms.

Members:
- Uronate isomerase (EC 5.3.1.12), 132 proteins: D-glucuronate = D-fructuronate; aldehydo-D-galacturonate = keto-D-tagaturonate
- Mannonate dehydratase (EC 4.2.1.8), 120 proteins: D-mannonate = 2-dehydro-3-deoxy-D-gluconate + H2O
- Altronate oxidoreductase (EC 1.1.1.58), 38 proteins: D-altronate + NAD(+) = keto-D-tagaturonate + NADH + H(+)
- D-mannonate dehydratase (EC 4.2.1.8), 4 proteins: D-mannonate = 2-dehydro-3-deoxy-D-gluconate + H2O
- Mannonate dehydratase 1 (EC 4.2.1.8), 3 proteins: D-mannonate = 2-dehydro-3-deoxy-D-gluconate + H2O
- Mannonate dehydratase 2 (EC 4.2.1.8), 3 proteins: D-mannonate = 2-dehydro-3-deoxy-D-gluconate + H2O
- FGGY carbohydrate kinase domain-containing protein (EC 2.7.1.47), 2 proteins: D-ribulose + ATP = D-ribulose 5-phosphate + ADP + H(+)
- Altronate dehydratase (EC 4.2.1.7), 2 proteins: D-altronate = 2-dehydro-3-deoxy-D-gluconate + H2O
- D-mannonate dehydratase Caul1427 (EC 4.2.1.8), 1 protein: D-mannonate = 2-dehydro-3-deoxy-D-gluconate + H2O
- D-mannonate dehydratase Caul1835 (EC 4.2.1.8), 1 protein: D-mannonate = 2-dehydro-3-deoxy-D-gluconate + H2O
- D-mannonate dehydratase CC0532 (EC 4.2.1.8), 1 protein: D-mannonate = 2-dehydro-3-deoxy-D-gluconate + H2O
- D-mannonate dehydratase CC2812 (EC 4.2.1.8), 1 protein: D-mannonate = 2-dehydro-3-deoxy-D-gluconate + H2O
- D-mannonate oxidoreductase (EC 1.1.1.57), 1 protein: D-mannonate + NAD(+) = keto-D-fructuronate + NADH + H(+)
- D-ribulokinase YDR109C (EC 2.7.1.47), 1 protein: D-ribulose + ATP = D-ribulose 5-phosphate + ADP + H(+)
